Pathway figure: The canonical NFKB activation pathway
Paper: Quantitative characterization and analysis of the dynamic NF-κB response in microglia. Patrick W Sheppard, et al. BMC Bioinformatics. 2011;12:276-276. PMC3158563, F1
Possible Homo sapiens genes, matched automatically to the figure's text: TNFAIP3, IK, NFKB1, IKBKB, CHUK, IKBKG

Caption: The canonical NF-κB activation pathway. Binding of TNFα trimers to TNFR receptors initiates the canonical signaling pathway by activating the upstream kinase IKK. IKK phosphorylates the IκB inhibitor that is bound to NF-κB in the resting state. This targets IκB proteins for the ubiquitin-proteasome system, which leads to IκB destruction by the 26S proteasome and release of NF-κB. Free NF-κB enters the nucleus and activates gene expression of many target genes and induces negative feedback regulation by synthesizing IκB and A20. IκB proteins inhibit NF-κB activity by sequestering NF-κB from the nucleus to form an inner feedback loop, while A20 attenuates stimulus induced IKK kinase activation further upstream in an outer negative feedback loop.
